hexadecanamide + H2O = hexadecanoate + NH4(+)
Rhea reaction RHEA:62984

Participants:
- hexadecanamide: CHEBI:74475; formula C16H33NO, charge 0; SMILES CCCCCCCCCCCCCCCC(N)=O
- H2O [water]: CHEBI:15377; formula H2O, charge 0; SMILES O
- hexadecanoate: CHEBI:7896; formula C16H31O2, charge -1; SMILES CCCCCCCCCCCCCCCC(=O)[O-]
- NH4(+) [ammonium]: CHEBI:28938; formula H4N, charge 1; SMILES [NH4+]
Reaction SMILES (left to right): CCCCCCCCCCCCCCCC(N)=O.[H]O[H]>>CCCCCCCCCCCCCCCC(=O)[O-].[H][N+]([H])([H])[H]
Status: approved, chemically balanced.
Specific form of: a fatty acylamide + H2O = a fatty acid + NH4(+) (RHEA:63032)

Enzymes curated in Swiss-Prot (1 proteins, 1 organisms):
- Homo sapiens (Human): FAAH, Fatty-acid amide hydrolase 1 (O00519; physiological direction left-to-right; experimental; PMID:9122178)

Literature: PMID:11128635, PMID:9122178
